# PAS_chr1-3_0218 regulon

Organism: Komagataella phaffii GS115
Source: YEASTRACT+
Targets: 1616 genes: 0 with DNA binding evidence, 1616 with expression evidence, 0 with both
Sign: positive means that the factor raises the gene's expression

Microarray analysis - TF Over-expression vs WT (indirect evidence; PMID 29280481). Strain CBS7435. Condition: Overnight precultures used to inoculate 600 mL triplicate batch cultures (OD₆₀₀ = 0.25) grown at 28 °C under controlled aeration (0.7 L/min), agitation (500–1200 rpm) to maintain 30% dissolved oxygen, and pH regulation with 25% ammonia in glucose derepressed conditions (60 h). Transcription factor overexpression. Genes negatively regulated (929):
PAS_chr1-3_0011, PAS_chr1-3_0013, PAS_chr1-3_0024, PAS_chr1-3_0025, PAS_chr1-3_0026, PAS_chr1-3_0028, PAS_chr1-3_0029, PAS_chr1-3_0032, PAS_chr1-3_0037, PAS_chr1-3_0038, PAS_chr1-3_0046, PAS_chr1-3_0051, PAS_chr1-3_0054, PAS_chr1-3_0066, PAS_chr1-3_0069, PAS_chr1-3_0081, PAS_chr1-3_0082, PAS_chr1-3_0088, PAS_chr1-3_0089, PAS_chr1-3_0296, PAS_chr1-3_0297, PAS_chr1-3_0094, PAS_chr1-3_0096, PAS_chr1-3_0097, PAS_chr1-3_0101,
PAS_chr1-3_0119, PAS_chr1-3_0120, PAS_chr1-3_0122, PAS_chr1-3_0135, PAS_chr1-3_0144, PAS_chr1-3_0148, PAS_chr1-3_0151, PAS_chr1-3_0166, PAS_chr1-3_0169, PAS_chr1-3_0177, PAS_chr1-3_0180, PAS_chr1-3_0182, PAS_chr1-3_0191, PAS_chr1-3_0192, PAS_chr1-3_0304, PAS_chr1-3_0201, PAS_chr1-3_0202, PAS_chr1-3_0203, PAS_chr1-3_0207, PAS_chr1-3_0216, PAS_chr1-3_0220, PAS_chr1-3_0221, PAS_chr1-3_0222, PAS_chr1-3_0230, PAS_chr1-3_0231,
PAS_chr1-3_0232, PAS_chr1-3_0235, PAS_chr1-3_0236, PAS_chr1-3_0241, PAS_chr1-3_0254, PAS_chr1-3_0267, PAS_chr1-1_0006, PAS_chr1-1_0012, PAS_chr1-1_0015, PAS_chr1-1_0019, PAS_chr1-1_0025, PAS_chr1-1_0467, PAS_chr1-1_0051, PAS_chr1-1_0052, PAS_chr1-1_0053, PAS_chr1-1_0056, PAS_chr1-1_0059, PAS_chr1-1_0071, PAS_chr1-1_0086, PAS_chr1-1_0091, PAS_chr1-1_0103, PAS_chr1-1_0105, PAS_chr1-1_0111, PAS_chr1-1_0117, PAS_chr1-1_0118,
PAS_chr1-1_0474, PAS_chr1-1_0120, PAS_chr1-1_0122, PAS_chr1-1_0129, PAS_chr1-1_0478, PAS_chr1-1_0135, PAS_chr1-1_0151, PAS_chr1-1_0154, PAS_chr1-1_0157, PAS_chr1-1_0166, PAS_chr1-1_0169, PAS_chr1-1_0171, PAS_chr1-1_0181, PAS_chr1-1_0187, PAS_chr1-1_0192, PAS_chr1-1_0196, PAS_chr1-1_0209, PAS_chr1-1_0217, PAS_chr1-1_0220, PAS_chr1-1_0225, PAS_chr1-1_0230, PAS_chr1-1_0231, PAS_chr1-1_0249, PAS_chr1-1_0251, PAS_chr1-1_0257,
PAS_chr1-1_0259, PAS_chr1-1_0262, PAS_chr1-1_0264, PAS_chr1-1_0279, PAS_chr1-1_0287, PAS_chr1-1_0495, PAS_chr1-1_0300, PAS_chr1-1_0306, PAS_chr1-1_0308, PAS_chr1-1_0309, PAS_chr1-1_0310, PAS_chr1-1_0311, PAS_chr1-1_0312, PAS_chr1-1_0314, PAS_chr1-1_0317, PAS_chr1-1_0324, PAS_chr1-1_0332, PAS_chr1-1_0336, PAS_chr1-1_0351, PAS_chr1-1_0352, PAS_chr1-1_0353, PAS_chr1-1_0358, PAS_chr1-1_0359, PAS_chr1-1_0366, PAS_chr1-1_0367,
PAS_chr1-1_0368, PAS_chr1-1_0395, PAS_chr1-1_0402, PAS_chr1-1_0411, PAS_chr1-1_0418, PAS_chr1-1_0420, PAS_chr1-1_0426, PAS_chr1-1_0435, PAS_chr1-1_0441, PAS_chr1-1_0448, PAS_chr1-1_0456, PAS_chr1-4_0007, PAS_chr1-4_0008, PAS_chr1-4_0009, PAS_chr1-4_0010, PAS_chr1-4_0013, PAS_chr1-4_0014, PAS_chr1-4_0017, PAS_chr1-4_0021, PAS_chr1-4_0023, PAS_chr1-4_0030, PAS_chr1-4_0040, PAS_chr1-4_0041, PAS_chr1-4_0044, PAS_chr1-4_0049,
PAS_chr1-4_0061, PAS_chr1-4_0067, PAS_chr1-4_0068, PAS_chr1-4_0071, PAS_chr1-4_0082, PAS_chr1-4_0098, PAS_chr1-4_0107, PAS_chr1-4_0113, PAS_chr1-4_0115, PAS_chr1-4_0122, PAS_chr1-4_0124, PAS_chr1-4_0125, PAS_chr1-4_0138, PAS_chr1-4_0143, PAS_chr1-4_0144, PAS_chr1-4_0148, PAS_chr1-4_0149, PAS_chr1-4_0150, PAS_chr1-4_0159, PAS_chr1-4_0162, PAS_chr1-4_0168, PAS_chr1-4_0169, PAS_chr1-4_0172, PAS_chr1-4_0173, PAS_chr1-4_0176,
PAS_chr1-4_0186, PAS_chr1-4_0188, PAS_chr1-4_0196, PAS_chr1-4_0198, PAS_chr1-4_0199, PAS_chr1-4_0204, PAS_chr1-4_0218, PAS_chr1-4_0219, PAS_chr1-4_0222, PAS_chr1-4_0223, PAS_chr1-4_0663, PAS_chr1-4_0233, PAS_chr1-4_0236, PAS_chr1-4_0245, PAS_chr1-4_0247, PAS_chr1-4_0255, PAS_chr1-4_0264, PAS_chr1-4_0271, PAS_chr1-4_0279, PAS_chr1-4_0282, PAS_chr1-4_0283, PAS_chr1-4_0284, PAS_chr1-4_0299, PAS_chr1-4_0309, PAS_chr1-4_0330,
PAS_chr1-4_0338, PAS_chr1-4_0346, PAS_chr1-4_0347, PAS_chr1-4_0356, PAS_chr1-4_0357, PAS_chr1-4_0362, PAS_chr1-4_0364, PAS_chr1-4_0365, PAS_chr1-4_0368, PAS_chr1-4_0369, PAS_chr1-4_0383, PAS_chr1-4_0384, PAS_chr1-4_0678, PAS_chr1-4_0402, PAS_chr1-4_0415, PAS_chr1-4_0416, PAS_chr1-4_0420, PAS_chr1-4_0425, PAS_chr1-4_0426, PAS_chr1-4_0428, PAS_chr1-4_0434, PAS_chr1-4_0435, PAS_chr1-4_0436, PAS_chr1-4_0442, PAS_chr1-4_0453,
PAS_chr1-4_0454, PAS_chr1-4_0457, PAS_chr1-4_0467, PAS_chr1-4_0473, PAS_chr1-4_0474, PAS_chr1-4_0475, PAS_chr1-4_0481, PAS_chr1-4_0486, PAS_chr1-4_0684, PAS_chr1-4_0488, PAS_chr1-4_0503, PAS_chr1-4_0517, PAS_chr1-4_0521, PAS_chr1-4_0524, PAS_chr1-4_0537, PAS_chr1-4_0538, PAS_chr1-4_0689, PAS_chr1-4_0564, PAS_chr1-4_0568, PAS_chr1-4_0569, PAS_chr1-4_0572, PAS_chr1-4_0577, PAS_chr1-4_0586, PAS_chr1-4_0589, PAS_chr1-4_0692,
PAS_chr1-4_0597, PAS_chr1-4_0598, PAS_chr1-4_0600, PAS_chr1-4_0606, PAS_chr1-4_0616, PAS_chr1-4_0619, PAS_chr1-4_0624, PAS_chr1-4_0642, PAS_chr1-4_0646, PAS_c121_0010, PAS_FragB_0009, PAS_FragB_0011, PAS_FragB_0019, PAS_FragB_0073, PAS_FragB_0026, PAS_FragB_0030, PAS_FragB_0031, PAS_FragB_0032, PAS_FragB_0061, PAS_FragB_0077, PAS_FragB_0066, PAS_chr2-1_0008, PAS_chr2-1_0014, PAS_chr2-1_0017, PAS_chr2-1_0022,
PAS_chr2-1_0029, PAS_chr2-1_0031, PAS_chr2-1_0036, PAS_chr2-1_0038, PAS_chr2-1_0048, PAS_chr2-1_0065, PAS_chr2-1_0072, PAS_chr2-1_0077, PAS_chr2-1_0085, PAS_chr2-1_0089, PAS_chr2-1_0090, PAS_chr2-1_0099, PAS_chr2-1_0809, PAS_chr2-1_0107, PAS_chr2-1_0115, PAS_chr2-1_0118, PAS_chr2-1_0119, PAS_chr2-1_0129, PAS_chr2-1_0131, PAS_chr2-1_0813, PAS_chr2-1_0136, PAS_chr2-1_0139, PAS_chr2-1_0142, PAS_chr2-1_0143, PAS_chr2-1_0150,
PAS_chr2-1_0151, PAS_chr2-1_0185, PAS_chr2-1_0192, PAS_chr2-1_0194, PAS_chr2-1_0195, PAS_chr2-1_0200, PAS_chr2-1_0202, PAS_chr2-1_0207, PAS_chr2-1_0208, PAS_chr2-1_0210, PAS_chr2-1_0817, PAS_chr2-1_0818, PAS_chr2-1_0222, PAS_chr2-1_0225, PAS_chr2-1_0226, PAS_chr2-1_0229, PAS_chr2-1_0233, PAS_chr2-1_0246, PAS_chr2-1_0254, PAS_chr2-1_0255, PAS_chr2-1_0258, PAS_chr2-1_0274, PAS_chr2-1_0277, PAS_chr2-1_0284, PAS_chr2-1_0285,
PAS_chr2-1_0287, PAS_chr2-1_0288, PAS_chr2-1_0289, PAS_chr2-1_0825, PAS_chr2-1_0314, PAS_chr2-1_0315, PAS_chr2-1_0321, PAS_chr2-1_0827, PAS_chr2-1_0828, PAS_chr2-1_0324, PAS_chr2-1_0326, PAS_chr2-1_0329, PAS_chr2-1_0330, PAS_chr2-1_0336, PAS_chr2-1_0342, PAS_chr2-1_0351, PAS_chr2-1_0353, PAS_chr2-1_0360, PAS_chr2-1_0831, PAS_chr2-1_0366, PAS_chr2-1_0372, PAS_chr2-1_0376, PAS_chr2-1_0380, PAS_chr2-1_0387, PAS_chr2-1_0394,
PAS_chr2-1_0397, PAS_chr2-1_0400, PAS_chr2-1_0402, PAS_chr2-1_0405, PAS_chr2-1_0417, PAS_chr2-1_0427, PAS_chr2-1_0437, PAS_chr2-1_0443, PAS_chr2-1_0444, PAS_chr2-1_0449, PAS_chr2-1_0453, PAS_chr2-1_0455, PAS_chr2-1_0469, PAS_chr2-1_0473, PAS_chr2-1_0485, PAS_chr2-1_0851, PAS_chr2-1_0490, PAS_chr2-1_0491, PAS_chr2-1_0503, PAS_chr2-1_0511, PAS_chr2-1_0515, PAS_chr2-1_0516, PAS_chr2-1_0855, PAS_chr2-1_0858, PAS_chr2-1_0538,
PAS_chr2-1_0860, PAS_chr2-1_0547, PAS_chr2-1_0553, PAS_chr2-1_0555, PAS_chr2-1_0556, PAS_chr2-1_0861, PAS_chr2-1_0562, PAS_chr2-1_0565, PAS_chr2-1_0582, PAS_chr2-1_0583, PAS_chr2-1_0598, PAS_chr2-1_0606, PAS_chr2-1_0867, PAS_chr2-1_0611, PAS_chr2-1_0616, PAS_chr2-1_0617, PAS_chr2-1_0871, PAS_chr2-1_0631, PAS_chr2-1_0635, PAS_chr2-1_0646, PAS_chr2-1_0668, PAS_chr2-1_0672, PAS_chr2-1_0675, PAS_chr2-1_0676, PAS_chr2-1_0679,
PAS_chr2-1_0682, PAS_chr2-1_0689, PAS_chr2-1_0697, PAS_chr2-1_0879, PAS_chr2-1_0698, PAS_chr2-1_0702, PAS_chr2-1_0707, PAS_chr2-1_0716, PAS_chr2-1_0722, PAS_chr2-1_0729, PAS_chr2-1_0739, PAS_chr2-1_0882, PAS_chr2-1_0782, PAS_chr2-1_0890, PAS_chr2-1_0785, PAS_chr2-1_0787, PAS_chr2-1_0792, PAS_chr2-1_0794, PAS_chr2-1_0797, PAS_chr2-1_0801, PAS_chr2-1_0803, PAS_chr2-2_0445, PAS_chr2-2_0444, PAS_chr2-2_0443, PAS_chr2-2_0441,
PAS_chr2-2_0437, PAS_chr2-2_0434, PAS_chr2-2_0433, PAS_chr2-2_0431, PAS_chr2-2_0426, PAS_chr2-2_0422, PAS_chr2-2_0420, PAS_chr2-2_0497, PAS_chr2-2_0407, PAS_chr2-2_0406, PAS_chr2-2_0403, PAS_chr2-2_0401, PAS_chr2-2_0398, PAS_chr2-2_0387, PAS_chr2-2_0382, PAS_chr2-2_0370, PAS_chr2-2_0365, PAS_chr2-2_0356, PAS_chr2-2_0352, PAS_chr2-2_0351, PAS_chr2-2_0350, PAS_chr2-2_0344, PAS_chr2-2_0337, PAS_chr2-2_0327, PAS_chr2-2_0325,
PAS_chr2-2_0319, PAS_chr2-2_0301, PAS_chr2-2_0300, PAS_chr2-2_0299, PAS_chr2-2_0293, PAS_chr2-2_0289, PAS_chr2-2_0487, PAS_chr2-2_0486, PAS_chr2-2_0283, PAS_chr2-2_0279, PAS_chr2-2_0274, PAS_chr2-2_0272, PAS_chr2-2_0484, PAS_chr2-2_0267, PAS_chr2-2_0260, PAS_chr2-2_0258, PAS_chr2-2_0247, PAS_chr2-2_0246, PAS_chr2-2_0244, PAS_chr2-2_0480, PAS_chr2-2_0238, PAS_chr2-2_0234, PAS_chr2-2_0233, PAS_chr2-2_0232, PAS_chr2-2_0221,
PAS_chr2-2_0475, PAS_chr2-2_0216, PAS_chr2-2_0214, PAS_chr2-2_0209, PAS_chr2-2_0473, PAS_chr2-2_0200, PAS_chr2-2_0187, PAS_chr2-2_0470, PAS_chr2-2_0468, PAS_chr2-2_0173, PAS_chr2-2_0466, PAS_chr2-2_0160, PAS_chr2-2_0153, PAS_chr2-2_0145, PAS_chr2-2_0140, PAS_chr2-2_0139, PAS_chr2-2_0138, PAS_chr2-2_0136, PAS_chr2-2_0119, PAS_chr2-2_0116, PAS_chr2-2_0112, PAS_chr2-2_0110, PAS_chr2-2_0102, PAS_chr2-2_0101, PAS_chr2-2_0096,
PAS_chr2-2_0093, PAS_chr2-2_0075, PAS_chr2-2_0070, PAS_chr2-2_0057, PAS_chr2-2_0054, PAS_chr2-2_0051, PAS_chr2-2_0048, PAS_chr2-2_0045, PAS_chr2-2_0041, PAS_chr2-2_0038, PAS_chr2-2_0033, PAS_chr2-2_0027, PAS_chr2-2_0023, PAS_chr2-2_0019, PAS_chr2-2_0018, PAS_chr3_0006, PAS_chr3_0010, PAS_chr3_1144, PAS_chr3_0012, PAS_chr3_0018, PAS_chr3_0022, PAS_chr3_0023, PAS_chr3_0026, PAS_chr3_0032, PAS_chr3_0036,
PAS_chr3_0058, PAS_chr3_0063, PAS_chr3_0064, PAS_chr3_0071, PAS_chr3_0073, PAS_chr3_0079, PAS_chr3_0080, PAS_chr3_0082, PAS_chr3_0098, PAS_chr3_0101, PAS_chr3_0108, PAS_chr3_0110, PAS_chr3_0111, PAS_chr3_0120, PAS_chr3_0123, PAS_chr3_0126, PAS_chr3_0135, PAS_chr3_1155, PAS_chr3_0147, PAS_chr3_0162, PAS_chr3_0169, PAS_chr3_1158, PAS_chr3_0172, PAS_chr3_0177, PAS_chr3_0181,
PAS_chr3_0188, PAS_chr3_0200, PAS_chr3_0203, PAS_chr3_0207, PAS_chr3_0218, PAS_chr3_0220, PAS_chr3_0222, PAS_chr3_0227, PAS_chr3_0260, PAS_chr3_0262, PAS_chr3_0264, PAS_chr3_0267, PAS_chr3_0268, PAS_chr3_0271, PAS_chr3_0272, PAS_chr3_0276, PAS_chr3_0278, PAS_chr3_0279, PAS_chr3_0281, PAS_chr3_0307, PAS_chr3_0310, PAS_chr3_0312, PAS_chr3_0327, PAS_chr3_0332, PAS_chr3_0337,
PAS_chr3_0341, PAS_chr3_0342, PAS_chr3_0348, PAS_chr3_0361, PAS_chr3_0363, PAS_chr3_0365, PAS_chr3_0378, PAS_chr3_0382, PAS_chr3_0383, PAS_chr3_0390, PAS_chr3_0391, PAS_chr3_0395, PAS_chr3_0409, PAS_chr3_0410, PAS_chr3_0411, PAS_chr3_0414, PAS_chr3_0415, PAS_chr3_0417, PAS_chr3_0425, PAS_chr3_0440, PAS_chr3_0444, PAS_chr3_0445, PAS_chr3_0449, PAS_chr3_0451, PAS_chr3_0452,
PAS_chr3_0453, PAS_chr3_0463, PAS_chr3_0467, PAS_chr3_0469, PAS_chr3_0476, PAS_chr3_0488, PAS_chr3_0490, PAS_chr3_0503, PAS_chr3_0506, PAS_chr3_1196, PAS_chr3_0515, PAS_chr3_0517, PAS_chr3_0521, PAS_chr3_0522, PAS_chr3_0524, PAS_chr3_0531, PAS_chr3_0534, PAS_chr3_0535, PAS_chr3_0537, PAS_chr3_0546, PAS_chr3_0547, PAS_chr3_1198, PAS_chr3_0550, PAS_chr3_0553, PAS_chr3_0561,
PAS_chr3_0562, PAS_chr3_0566, PAS_chr3_0569, PAS_chr3_0570, PAS_chr3_0578, PAS_chr3_0579, PAS_chr3_0583, PAS_chr3_0589, PAS_chr3_0610, PAS_chr3_1201, PAS_chr3_0614, PAS_chr3_0626, PAS_chr3_0627, PAS_chr3_0637, PAS_chr3_0640, PAS_chr3_0641, PAS_chr3_0642, PAS_chr3_0643, PAS_chr3_0647, PAS_chr3_0651, PAS_chr3_0652, PAS_chr3_1206, PAS_chr3_0662, PAS_chr3_0663, PAS_chr3_0666,
PAS_chr3_0678, PAS_chr3_0693, PAS_chr3_0702, PAS_chr3_1210, PAS_chr3_0704, PAS_chr3_0716, PAS_chr3_0725, PAS_chr3_0729, PAS_chr3_0730, PAS_chr3_0734, PAS_chr3_0738, PAS_chr3_0747, PAS_chr3_0756, PAS_chr3_0761, PAS_chr3_0769, PAS_chr3_0777, PAS_chr3_0781, PAS_chr3_1221, PAS_chr3_0783, PAS_chr3_0795, PAS_chr3_0796, PAS_chr3_0797, PAS_chr3_0822, PAS_chr3_1223, PAS_chr3_0825,
PAS_chr3_0826, PAS_chr3_1227, PAS_chr3_0854, PAS_chr3_1228, PAS_chr3_0859, PAS_chr3_1230, PAS_chr3_0877, PAS_chr3_0878, PAS_chr3_0885, PAS_chr3_0887, PAS_chr3_0888, PAS_chr3_0894, PAS_chr3_0902, PAS_chr3_0906, PAS_chr3_0908, PAS_chr3_0916, PAS_chr3_0918, PAS_chr3_0947, PAS_chr3_0950, PAS_chr3_0952, PAS_chr3_0954, PAS_chr3_0955, PAS_chr3_0966, PAS_chr3_0971, PAS_chr3_0972,
PAS_chr3_0983, PAS_chr3_0984, PAS_chr3_0991, PAS_chr3_1002, PAS_chr3_1006, PAS_chr3_1022, PAS_chr3_1032, PAS_chr3_1033, PAS_chr3_1040, PAS_chr3_1053, PAS_chr3_1055, PAS_chr3_1058, PAS_chr3_1060, PAS_chr3_1063, PAS_chr3_1070, PAS_chr3_1080, PAS_chr3_1082, PAS_chr3_1089, PAS_chr3_1099, PAS_chr3_1100, PAS_chr3_1106, PAS_chr3_1110, PAS_chr3_1113, PAS_chr3_1116, PAS_chr3_1118,
PAS_chr3_1119, PAS_chr3_1120, PAS_chr3_1127, PAS_chr3_1132, PAS_chr3_1134, PAS_chr3_1136, PAS_chr3_1139, PAS_chr3_1142, PAS_chr3_1143, PAS_c131_0002, PAS_c131_0011, PAS_c131_0013, PAS_c131_0021, PAS_chr4_0009, PAS_chr4_0019, PAS_chr4_0023, PAS_chr4_0027, PAS_chr4_0051, PAS_chr4_0062, PAS_chr4_0063, PAS_chr4_0070, PAS_chr4_0082, PAS_chr4_0085, PAS_chr4_0918, PAS_chr4_0098,
PAS_chr4_0102, PAS_chr4_0106, PAS_chr4_0116, PAS_chr4_0920, PAS_chr4_0120, PAS_chr4_0123, PAS_chr4_0132, PAS_chr4_0147, PAS_chr4_0150, PAS_chr4_0156, PAS_chr4_0170, PAS_chr4_0171, PAS_chr4_0173, PAS_chr4_0174, PAS_chr4_0175, PAS_chr4_0177, PAS_chr4_0178, PAS_chr4_0179, PAS_chr4_0923, PAS_chr4_0181, PAS_chr4_0186, PAS_chr4_0188, PAS_chr4_0924, PAS_chr4_0203, PAS_chr4_0216,
PAS_chr4_0218, PAS_chr4_0221, PAS_chr4_0227, PAS_chr4_0231, PAS_chr4_0240, PAS_chr4_0241, PAS_chr4_0932, PAS_chr4_0259, PAS_chr4_0263, PAS_chr4_0271, PAS_chr4_0287, PAS_chr4_0298, PAS_chr4_0306, PAS_chr4_0312, PAS_chr4_0317, PAS_chr4_0320, PAS_chr4_0332, PAS_chr4_0947, PAS_chr4_0338, PAS_chr4_0339, PAS_chr4_0342, PAS_chr4_0344, PAS_chr4_0346, PAS_chr4_0352, PAS_chr4_0354,
PAS_chr4_0355, PAS_chr4_0951, PAS_chr4_0375, PAS_chr4_0381, PAS_chr4_0382, PAS_chr4_0383, PAS_chr4_0398, PAS_chr4_0403, PAS_chr4_0409, PAS_chr4_0410, PAS_chr4_0420, PAS_chr4_0433, PAS_chr4_0438, PAS_chr4_0444, PAS_chr4_0451, PAS_chr4_0453, PAS_chr4_0462, PAS_chr4_0470, PAS_chr4_0476, PAS_chr4_0487, PAS_chr4_0494, PAS_chr4_0969, PAS_chr4_0501, PAS_chr4_0505, PAS_chr4_0511,
PAS_chr4_0970, PAS_chr4_0514, PAS_chr4_0516, PAS_chr4_0529, PAS_chr4_0976, PAS_chr4_0537, PAS_chr4_0539, PAS_chr4_0541, PAS_chr4_0542, PAS_chr4_0544, PAS_chr4_0545, PAS_chr4_0550, PAS_chr4_0551, PAS_chr4_0554, PAS_chr4_0557, PAS_chr4_0560, PAS_chr4_0561, PAS_chr4_0581, PAS_chr4_0584, PAS_chr4_0979, PAS_chr4_0588, PAS_chr4_0596, PAS_chr4_0598, PAS_chr4_0606, PAS_chr4_0616,
PAS_chr4_0619, PAS_chr4_0624, PAS_chr4_0631, PAS_chr4_0650, PAS_chr4_0655, PAS_chr4_0657, PAS_chr4_0658, PAS_chr4_0661, PAS_chr4_0663, PAS_chr4_0664, PAS_chr4_0679, PAS_chr4_0684, PAS_chr4_0686, PAS_chr4_0687, PAS_chr4_0688, PAS_chr4_0690, PAS_chr4_0692, PAS_chr4_0695, PAS_chr4_0711, PAS_chr4_0731, PAS_chr4_0732, PAS_chr4_0733, PAS_chr4_0738, PAS_chr4_0754, PAS_chr4_0756,
PAS_chr4_0757, PAS_chr4_0765, PAS_chr4_0767, PAS_chr4_0990, PAS_chr4_0774, PAS_chr4_0776, PAS_chr4_0777, PAS_chr4_0778, PAS_chr4_0780, PAS_chr4_0781, PAS_chr4_0783, PAS_chr4_0784, PAS_chr4_0790, PAS_chr4_0797, PAS_chr4_0807, PAS_chr4_0816, PAS_chr4_0818, PAS_chr4_0819, PAS_chr4_0998, PAS_chr4_0837, PAS_chr4_0850, PAS_chr4_0851, PAS_chr4_0854, PAS_chr4_0857, PAS_chr4_0859,
PAS_chr4_0861, PAS_chr4_0865, PAS_chr4_0866, PAS_chr4_0873, PAS_chr4_0875, PAS_chr4_0887, PAS_chr4_0935, PAS_chr4_0889, PAS_chr4_0890, PAS_chr4_0902, PAS_chr4_0903, PAS_chr4_0906, PAS_FragD_0024, PAS_FragD_0023, PAS_FragD_0022, PAS_FragD_0021, PAS_FragD_0020, PAS_FragD_0019, PAS_FragD_0018, PAS_FragD_0016, PAS_FragD_0015, PAS_FragD_0012, PAS_FragD_0011, PAS_FragD_0003, PAS_FragD_0002,
PAS_c157_0002, PAS_c034_0010, PAS_c034_0014, PAS_c034_0024

Microarray analysis - TF Over-expression vs WT (indirect evidence; PMID 29280481). Strain CBS7435. Condition: Overnight precultures used to inoculate 600 mL triplicate batch cultures (OD₆₀₀ = 0.25) grown at 28 °C under controlled aeration (0.7 L/min), agitation (500–1200 rpm) to maintain 30% dissolved oxygen, and pH regulation with 25% ammonia in glucose derepressed conditions (60 h). Transcription factor overexpression. Genes positively regulated (687):
PAS_chr1-3_0014, PAS_chr1-3_0015, PAS_chr1-3_0018, PAS_chr1-3_0023, PAS_chr1-3_0031, PAS_chr1-3_0052, PAS_chr1-3_0053, PAS_chr1-3_0059, PAS_chr1-3_0073, PAS_chr1-3_0078, PAS_chr1-3_0079, PAS_chr1-3_0083, PAS_chr1-3_0085, PAS_chr1-3_0087, PAS_chr1-3_0098, PAS_chr1-3_0106, PAS_chr1-3_0111, PAS_chr1-3_0112, PAS_chr1-3_0125, PAS_chr1-3_0130, PAS_chr1-3_0131, PAS_chr1-3_0149, PAS_chr1-3_0153, PAS_chr1-3_0155, PAS_chr1-3_0156,
PAS_chr1-3_0213, PAS_chr1-3_0215, PAS_chr1-3_0225, PAS_chr1-3_0226, PAS_chr1-3_0227, PAS_chr1-3_0240, PAS_chr1-3_0273, PAS_chr1-3_0275, PAS_chr1-1_0003, PAS_chr1-1_0013, PAS_chr1-1_0029, PAS_chr1-1_0464, PAS_chr1-1_0037, PAS_chr1-1_0038, PAS_chr1-1_0043, PAS_chr1-1_0048, PAS_chr1-1_0054, PAS_chr1-1_0055, PAS_chr1-1_0060, PAS_chr1-1_0069, PAS_chr1-1_0079, PAS_chr1-1_0082, PAS_chr1-1_0089, PAS_chr1-1_0090, PAS_chr1-1_0097,
PAS_chr1-1_0113, PAS_chr1-1_0130, PAS_chr1-1_0131, PAS_chr1-1_0134, PAS_chr1-1_0139, PAS_chr1-1_0163, PAS_chr1-1_0165, PAS_chr1-1_0173, PAS_chr1-1_0174, PAS_chr1-1_0182, PAS_chr1-1_0480, PAS_chr1-1_0184, PAS_chr1-1_0197, PAS_chr1-1_0200, PAS_chr1-1_0483, PAS_chr1-1_0202, PAS_chr1-1_0212, PAS_chr1-1_0234, PAS_chr1-1_0245, PAS_chr1-1_0261, PAS_chr1-1_0280, PAS_chr1-1_0284, PAS_chr1-1_0493, PAS_chr1-1_0289, PAS_chr1-1_0297,
PAS_chr1-1_0303, PAS_chr1-1_0304, PAS_chr1-1_0319, PAS_chr1-1_0320, PAS_chr1-1_0327, PAS_chr1-1_0328, PAS_chr1-1_0377, PAS_chr1-1_0389, PAS_chr1-1_0390, PAS_chr1-1_0391, PAS_chr1-1_0392, PAS_chr1-1_0393, PAS_chr1-1_0394, PAS_chr1-1_0396, PAS_chr1-1_0403, PAS_chr1-1_0417, PAS_chr1-1_0443, PAS_chr1-1_0447, PAS_chr1-4_0011, PAS_chr1-4_0042, PAS_chr1-4_0075, PAS_chr1-4_0076, PAS_chr1-4_0093, PAS_chr1-4_0655, PAS_chr1-4_0096,
PAS_chr1-4_0099, PAS_chr1-4_0108, PAS_chr1-4_0112, PAS_chr1-4_0131, PAS_chr1-4_0132, PAS_chr1-4_0133, PAS_chr1-4_0141, PAS_chr1-4_0142, PAS_chr1-4_0145, PAS_chr1-4_0146, PAS_chr1-4_0151, PAS_chr1-4_0153, PAS_chr1-4_0164, PAS_chr1-4_0171, PAS_chr1-4_0181, PAS_chr1-4_0192, PAS_chr1-4_0193, PAS_chr1-4_0194, PAS_chr1-4_0201, PAS_chr1-4_0206, PAS_chr1-4_0662, PAS_chr1-4_0215, PAS_chr1-4_0216, PAS_chr1-4_0234, PAS_chr1-4_0242,
PAS_chr1-4_0257, PAS_chr1-4_0260, PAS_chr1-4_0263, PAS_chr1-4_0665, PAS_chr1-4_0699, PAS_chr1-4_0286, PAS_chr1-4_0287, PAS_chr1-4_0666, PAS_chr1-4_0290, PAS_chr1-4_0667, PAS_chr1-4_0298, PAS_chr1-4_0301, PAS_chr1-4_0303, PAS_chr1-4_0305, PAS_chr1-4_0314, PAS_chr1-4_0315, PAS_chr1-4_0316, PAS_chr1-4_0319, PAS_chr1-4_0332, PAS_chr1-4_0336, PAS_chr1-4_0672, PAS_chr1-4_0340, PAS_chr1-4_0350, PAS_chr1-4_0354, PAS_chr1-4_0363,
PAS_chr1-4_0394, PAS_chr1-4_0407, PAS_chr1-4_0679, PAS_chr1-4_0438, PAS_chr1-4_0440, PAS_chr1-4_0446, PAS_chr1-4_0448, PAS_chr1-4_0449, PAS_chr1-4_0450, PAS_chr1-4_0458, PAS_chr1-4_0459, PAS_chr1-4_0464, PAS_chr1-4_0482, PAS_chr1-4_0496, PAS_chr1-4_0497, PAS_chr1-4_0511, PAS_chr1-4_0516, PAS_chr1-4_0686, PAS_chr1-4_0531, PAS_chr1-4_0545, PAS_chr1-4_0547, PAS_chr1-4_0548, PAS_chr1-4_0549, PAS_chr1-4_0567, PAS_chr1-4_0579,
PAS_chr1-4_0580, PAS_chr1-4_0691, PAS_chr1-4_0601, PAS_chr1-4_0608, PAS_chr1-4_0609, PAS_chr1-4_0610, PAS_chr1-4_0631, PAS_chr1-4_0632, PAS_chr1-4_0633, PAS_chr1-4_0639, PAS_chr1-4_0644, PAS_c121_0009, PAS_c121_0012, PAS_c121_0015, PAS_FragB_0004, PAS_FragB_0005, PAS_FragB_0008, PAS_FragB_0012, PAS_FragB_0075, PAS_FragB_0056, PAS_chr2-1_0016, PAS_chr2-1_0032, PAS_chr2-1_0033, PAS_chr2-1_0037, PAS_chr2-1_0041,
PAS_chr2-1_0047, PAS_chr2-1_0051, PAS_chr2-1_0052, PAS_chr2-1_0054, PAS_chr2-1_0055, PAS_chr2-1_0057, PAS_chr2-1_0058, PAS_chr2-1_0069, PAS_chr2-1_0070, PAS_chr2-1_0081, PAS_chr2-1_0088, PAS_chr2-1_0093, PAS_chr2-1_0094, PAS_chr2-1_0095, PAS_chr2-1_0101, PAS_chr2-1_0102, PAS_chr2-1_0103, PAS_chr2-1_0810, PAS_chr2-1_0110, PAS_chr2-1_0114, PAS_chr2-1_0132, PAS_chr2-1_0141, PAS_chr2-1_0144, PAS_chr2-1_0149, PAS_chr2-1_0163,
PAS_chr2-1_0165, PAS_chr2-1_0814, PAS_chr2-1_0168, PAS_chr2-1_0175, PAS_chr2-1_0180, PAS_chr2-1_0186, PAS_chr2-1_0188, PAS_chr2-1_0189, PAS_chr2-1_0206, PAS_chr2-1_0212, PAS_chr2-1_0213, PAS_chr2-1_0214, PAS_chr2-1_0819, PAS_chr2-1_0243, PAS_chr2-1_0256, PAS_chr2-1_0262, PAS_chr2-1_0269, PAS_chr2-1_0276, PAS_chr2-1_0279, PAS_chr2-1_0823, PAS_chr2-1_0299, PAS_chr2-1_0301, PAS_chr2-1_0307, PAS_chr2-1_0309, PAS_chr2-1_0333,
PAS_chr2-1_0346, PAS_chr2-1_0355, PAS_chr2-1_0356, PAS_chr2-1_0358, PAS_chr2-1_0364, PAS_chr2-1_0371, PAS_chr2-1_0375, PAS_chr2-1_0377, PAS_chr2-1_0378, PAS_chr2-1_0385, PAS_chr2-1_0392, PAS_chr2-1_0409, PAS_chr2-1_0419, PAS_chr2-1_0423, PAS_chr2-1_0430, PAS_chr2-1_0434, PAS_chr2-1_0439, PAS_chr2-1_0458, PAS_chr2-1_0477, PAS_chr2-1_0478, PAS_chr2-1_0480, PAS_chr2-1_0488, PAS_chr2-1_0492, PAS_chr2-1_0493, PAS_chr2-1_0497,
PAS_chr2-1_0504, PAS_chr2-1_0507, PAS_chr2-1_0509, PAS_chr2-1_0514, PAS_chr2-1_0539, PAS_chr2-1_0543, PAS_chr2-1_0545, PAS_chr2-1_0550, PAS_chr2-1_0552, PAS_chr2-1_0558, PAS_chr2-1_0560, PAS_chr2-1_0572, PAS_chr2-1_0574, PAS_chr2-1_0576, PAS_chr2-1_0585, PAS_chr2-1_0589, PAS_chr2-1_0609, PAS_chr2-1_0619, PAS_chr2-1_0624, PAS_chr2-1_0633, PAS_chr2-1_0640, PAS_chr2-1_0641, PAS_chr2-1_0643, PAS_chr2-1_0652, PAS_chr2-1_0656,
PAS_chr2-1_0667, PAS_chr2-1_0678, PAS_chr2-1_0683, PAS_chr2-1_0684, PAS_chr2-1_0687, PAS_chr2-1_0692, PAS_chr2-1_0693, PAS_chr2-1_0700, PAS_chr2-1_0704, PAS_chr2-1_0714, PAS_chr2-1_0715, PAS_chr2-1_0726, PAS_chr2-1_0736, PAS_chr2-1_0737, PAS_chr2-1_0742, PAS_chr2-1_0745, PAS_chr2-1_0747, PAS_chr2-1_0748, PAS_chr2-1_0756, PAS_chr2-1_0764, PAS_chr2-1_0887, PAS_chr2-1_0784, PAS_chr2-2_0442, PAS_chr2-2_0417, PAS_chr2-2_0405,
PAS_chr2-2_0397, PAS_chr2-2_0395, PAS_chr2-2_0393, PAS_chr2-2_0384, PAS_chr2-2_0383, PAS_chr2-2_0364, PAS_chr2-2_0354, PAS_chr2-2_0353, PAS_chr2-2_0349, PAS_chr2-2_0339, PAS_chr2-2_0338, PAS_chr2-2_0324, PAS_chr2-2_0306, PAS_chr2-2_0286, PAS_chr2-2_0280, PAS_chr2-2_0276, PAS_chr2-2_0485, PAS_chr2-2_0271, PAS_chr2-2_0264, PAS_chr2-2_0241, PAS_chr2-2_0236, PAS_chr2-2_0230, PAS_chr2-2_0229, PAS_chr2-2_0228, PAS_chr2-2_0220,
PAS_chr2-2_0215, PAS_chr2-2_0213, PAS_chr2-2_0207, PAS_chr2-2_0186, PAS_chr2-2_0177, PAS_chr2-2_0161, PAS_chr2-2_0465, PAS_chr2-2_0157, PAS_chr2-2_0156, PAS_chr2-2_0147, PAS_chr2-2_0137, PAS_chr2-2_0134, PAS_chr2-2_0125, PAS_chr2-2_0097, PAS_chr2-2_0088, PAS_chr2-2_0085, PAS_chr2-2_0455, PAS_chr2-2_0073, PAS_chr2-2_0067, PAS_chr2-2_0062, PAS_chr2-2_0053, PAS_chr2-2_0043, PAS_chr2-2_0034, PAS_chr2-2_0029, PAS_chr2-2_0017,
PAS_chr2-2_0448, PAS_chr2-2_0016, PAS_chr2-2_0014, PAS_chr3_0028, PAS_chr3_0040, PAS_chr3_0045, PAS_chr3_0046, PAS_chr3_0052, PAS_chr3_0055, PAS_chr3_0067, PAS_chr3_1152, PAS_chr3_0083, PAS_chr3_0085, PAS_chr3_0086, PAS_chr3_0092, PAS_chr3_0095, PAS_chr3_0099, PAS_chr3_0125, PAS_chr3_0133, PAS_chr3_0136, PAS_chr3_0165, PAS_chr3_1157, PAS_chr3_0167, PAS_chr3_0168, PAS_chr3_0180,
PAS_chr3_0193, PAS_chr3_0206, PAS_chr3_0216, PAS_chr3_0224, PAS_chr3_0225, PAS_chr3_0233, PAS_chr3_0250, PAS_chr3_0265, PAS_chr3_0283, PAS_chr3_0284, PAS_chr3_0288, PAS_chr3_0298, PAS_chr3_0317, PAS_chr3_0329, PAS_chr3_0330, PAS_chr3_0335, PAS_chr3_0339, PAS_chr3_1177, PAS_chr3_1178, PAS_chr3_0352, PAS_chr3_0359, PAS_chr3_0360, PAS_chr3_0366, PAS_chr3_0372, PAS_chr3_0374,
PAS_chr3_0376, PAS_chr3_0389, PAS_chr3_0399, PAS_chr3_0421, PAS_chr3_0422, PAS_chr3_0423, PAS_chr3_0433, PAS_chr3_0434, PAS_chr3_0450, PAS_chr3_0455, PAS_chr3_1191, PAS_chr3_0457, PAS_chr3_0477, PAS_chr3_0478, PAS_chr3_0494, PAS_chr3_0497, PAS_chr3_1195, PAS_chr3_0516, PAS_chr3_0560, PAS_chr3_0581, PAS_chr3_0587, PAS_chr3_0591, PAS_chr3_0597, PAS_chr3_0598, PAS_chr3_0599,
PAS_chr3_0620, PAS_chr3_1205, PAS_chr3_0634, PAS_chr3_0646, PAS_chr3_0648, PAS_chr3_0656, PAS_chr3_0665, PAS_chr3_0668, PAS_chr3_0680, PAS_chr3_0684, PAS_chr3_0688, PAS_chr3_0690, PAS_chr3_0709, PAS_chr3_0710, PAS_chr3_0726, PAS_chr3_0732, PAS_chr3_0763, PAS_chr3_0776, PAS_chr3_0791, PAS_chr3_0798, PAS_chr3_0799, PAS_chr3_0814, PAS_chr3_0816, PAS_chr3_0817, PAS_chr3_0831,
PAS_chr3_0832, PAS_chr3_0834, PAS_chr3_0836, PAS_chr3_0837, PAS_chr3_0841, PAS_chr3_0842, PAS_chr3_0843, PAS_chr3_0844, PAS_chr3_0848, PAS_chr3_0856, PAS_chr3_0867, PAS_chr3_1231, PAS_chr3_0868, PAS_chr3_0869, PAS_chr3_0880, PAS_chr3_0881, PAS_chr3_0882, PAS_chr3_0891, PAS_chr3_0896, PAS_chr3_0898, PAS_chr3_0904, PAS_chr3_0912, PAS_chr3_0913, PAS_chr3_0914, PAS_chr3_0930,
PAS_chr3_0939, PAS_chr3_0951, PAS_chr3_0960, PAS_chr3_0961, PAS_chr3_1245, PAS_chr3_0974, PAS_chr3_0977, PAS_chr3_0986, PAS_chr3_0994, PAS_chr3_0996, PAS_chr3_1001, PAS_chr3_1004, PAS_chr3_1005, PAS_chr3_1009, PAS_chr3_1011, PAS_chr3_1012, PAS_chr3_1013, PAS_chr3_1017, PAS_chr3_1019, PAS_chr3_1246, PAS_chr3_1020, PAS_chr3_1021, PAS_chr3_1023, PAS_chr3_1031, PAS_chr3_1037,
PAS_chr3_1038, PAS_chr3_1045, PAS_chr3_1071, PAS_chr3_1072, PAS_chr3_1073, PAS_chr3_1076, PAS_chr3_1078, PAS_chr3_1079, PAS_chr3_1085, PAS_chr3_1254, PAS_chr3_1259, PAS_c131_0003, PAS_c131_0020, PAS_chr4_0005, PAS_chr4_0006, PAS_chr4_0911, PAS_chr4_0008, PAS_chr4_0034, PAS_chr4_0035, PAS_chr4_0040, PAS_chr4_0047, PAS_chr4_0049, PAS_chr4_0050, PAS_chr4_0058, PAS_chr4_0059,
PAS_chr4_0060, PAS_chr4_0076, PAS_chr4_0077, PAS_chr4_0081, PAS_chr4_0087, PAS_chr4_0088, PAS_chr4_0103, PAS_chr4_0109, PAS_chr4_0113, PAS_chr4_0115, PAS_chr4_0125, PAS_chr4_0129, PAS_chr4_0137, PAS_chr4_0138, PAS_chr4_0152, PAS_chr4_0155, PAS_chr4_0922, PAS_chr4_0182, PAS_chr4_0189, PAS_chr4_0192, PAS_chr4_0196, PAS_chr4_0200, PAS_chr4_0204, PAS_chr4_0208, PAS_chr4_0233,
PAS_chr4_0238, PAS_chr4_0244, PAS_chr4_0247, PAS_chr4_0248, PAS_chr4_0257, PAS_chr4_0269, PAS_chr4_0270, PAS_chr4_0272, PAS_chr4_0273, PAS_chr4_0275, PAS_chr4_0286, PAS_chr4_0293, PAS_chr4_0294, PAS_chr4_0313, PAS_chr4_0314, PAS_chr4_0326, PAS_chr4_0335, PAS_chr4_0337, PAS_chr4_0347, PAS_chr4_0948, PAS_chr4_0356, PAS_chr4_0357, PAS_chr4_0368, PAS_chr4_0376, PAS_chr4_0952,
PAS_chr4_0384, PAS_chr4_0387, PAS_chr4_0388, PAS_chr4_0389, PAS_chr4_0392, PAS_chr4_0393, PAS_chr4_0394, PAS_chr4_0406, PAS_chr4_0416, PAS_chr4_0422, PAS_chr4_0426, PAS_chr4_0435, PAS_chr4_0439, PAS_chr4_0443, PAS_chr4_0463, PAS_chr4_0465, PAS_chr4_0467, PAS_chr4_0471, PAS_chr4_0482, PAS_chr4_0488, PAS_chr4_0489, PAS_chr4_0495, PAS_chr4_0496, PAS_chr4_0499, PAS_chr4_0503,
PAS_chr4_0521, PAS_chr4_0530, PAS_chr4_0532, PAS_chr4_0548, PAS_chr4_0977, PAS_chr4_0570, PAS_chr4_0572, PAS_chr4_0575, PAS_chr4_0577, PAS_chr4_0599, PAS_chr4_0602, PAS_chr4_0610, PAS_chr4_0613, PAS_chr4_0617, PAS_chr4_0622, PAS_chr4_0629, PAS_chr4_0640, PAS_chr4_0641, PAS_chr4_0642, PAS_chr4_0653, PAS_chr4_0660, PAS_chr4_0981, PAS_chr4_0698, PAS_chr4_0699, PAS_chr4_0700,
PAS_chr4_0703, PAS_chr4_0709, PAS_chr4_0721, PAS_chr4_0736, PAS_chr4_0741, PAS_chr4_0743, PAS_chr4_0748, PAS_chr4_0759, PAS_chr4_0761, PAS_chr4_0763, PAS_chr4_0786, PAS_chr4_0993, PAS_chr4_0995, PAS_chr4_0791, PAS_chr4_0793, PAS_chr4_0794, PAS_chr4_0996, PAS_chr4_0805, PAS_chr4_0809, PAS_chr4_0821, PAS_chr4_0832, PAS_chr4_0842, PAS_chr4_0846, PAS_chr4_1000, PAS_chr4_0862,
PAS_chr4_0891, PAS_chr4_0892, PAS_c034_0002, PAS_c034_0013, PAS_c034_0015, PAS_c034_0019, PAS_c034_0021, PAS_c034_0025, PAS_c034_0026, PAS_c034_0027, PAS_c034_0034, PAS_c034_0037

Systematic name: PAS_chr1-3_0218
Product: putative catalytic subunit of a mannosylinositol phosphorylceramide (MIPC) synthase
